Candidate Homo sapiens genes, from OCR of the figure and alias matching: YAP1, TEAD1, TEAD2, TEAD3, TEAD4, NFKBIA, RELA, SYT1, GORASP1, WNK1, NFKB1

Caption: Schematic of AESS’s effect on AD trough the intereaction of YAP and NF-κB signaling pathway.
Paper: Therapeutic effect of chinese herbal medicine gu-ben-hua-shi (AESS) formula on atopic dermatitis through regulation of yes-associated protein. Jinjing Jia, et al. Front Pharmacol. 2022;13:929580. PMC9597468, F7
Pathway figure: Therapeutic effect of chinese herbal medicine gu-ben-hua-shi (AESS) formula on atopic dermatitis through regulation of yes-associated protein
